Genome-scale study reveals reduced metabolic adaptability in patients with non-alcoholic fatty liver disease
Genome-scale study reveals reduced metabolic adaptability in patients with non-alcoholic fatty liver disease. Tuulia Hyötyläinen, et al. Nat Commun. 2016;7:8994. PMC4742839, F1

Genome-scale human metabolic model is integrated with the liver gene expression profile (human liver biopsies from subjects with NAFLD and controls) and the splanchnic flux (metabolomics of human serum from hepatic vein and artery from subjects with NAFLD) data by using GSMM. The GSMM analysis provides liver functionality scores, reaction activity and pathway enrichment in the context of NAFLD.FVA, flux variability analysis; iMAT, Integrative Metabolic Analysis Tool; MPA, metabolic phenotypic analysis; QP, quadratic programming.
